Pathway figure: RHBDD1 promotes metastasis in colorectal cancer
Paper: RHBDD1 promotes colorectal cancer metastasis through the Wnt signaling pathway and its downstream target ZEB1. Mengmeng Zhang, et al. J Exp Clin Cancer Res. 2018;37:22. PMC5807852, Fig. 7
Automatic matches of the figure's words to Homo sapiens gene names (unchecked): RHBDD1, CTNNB1, ZEB1

Caption: Schematic illustration of the proposed mechanism by which RHBDD1 promotes metastasis in colorectal cancer. RHBDD1 activates Wnt-signaling pathway activity mainly through increasing p552-β-catenin and p675-β-catenin to promote cell EMT and stemness. Meanwhile, RHBDD1 increases ZEB1 expression. ZEB1 is a potent EMT activator and can regulate cell stemness. Thus, EMT and stemness promote colorectal cancer metastasis
